A KEGG ortholog group

This ortholog is uncharacterized protein.
KEGG ortholog K09896

## Genes in model organisms
* Escherichia coli K-12 MG1655: yihD
